Type: protein
Organism: Homo sapiens

Curated causal relations that act on it:
- EFNB1 (Ephrin-B1) up-regulates [this protein] by binding.
  Evidence (PMID 9330863; Homo sapiens): Receptors of the epha group preferentially interact with glycosylphosphatidylinositol (gpi)-linked ligands (of the ephrin-a subclass, which comprises five ligands), while receptors of the ephb group preferentially interact with transmembrane ligands (of the ephrin-b subclass, which comprises three ligands) (table 1). In either case, binding of a ligand results in eph receptor autophosphorylation on tyrosine residues and activation of the kinase activity of the eph receptor
- 4-methyl-3-[[1-methyl-6-(3-pyridinyl)-4-pyrazolo[3,4-d]pyrimidinyl]amino]-N-[3-(trifluoromethyl)phenyl]benzamide (chemical) down-regulates [this protein] by chemical inhibition.
  Evidence (Other; Homo sapiens; Selleck)

Regulated entity: EPHB4
Identifier: P54760
Protein name: Ephrin type-B receptor 4